DeoR regulon
Citrobacter koseri ATCC BAA-895, RegPrecise 3

Biological process: Deoxyribonucleoside utilization
Regulator family: DeoR
Regulator locus tag: CKO_02269
Regulog: DeoR - Enterobacteriales
Regulator type: Transcription factor
Regulation mode: repressor
Size: 5 genes in 2 operons
Method: comparative genomics reconstruction; positions are relative to the first gene's start codon

Regulated operons:
- nupG. Site: TGATAGAATCACATCA at -78 (score 4.6). Genes: nupG (CKO_04339): nucleoside transporter, MFS family.
- deoC-deoA-deoB-deoD. Site: TGTTAGAATACTAACA at -45 (score 6). Genes: deoC (CKO_03410): deoxyribose-phosphate aldolase; deoA (CKO_03409): thymidine phosphorylase; deoB (CKO_03408): phosphopentomutase; deoD (CKO_03407): purine-nucleoside phosphorylase.
